MNXR165621: 2-alkenal reductase (NADP(+))

Reaction: NADP(+) (MNXM5) + an n-alkanal (MNXM726972) = NADPH (MNXM738702) + an alk-2-enal (MNXM742106)
Not balanced or not checked.
EC numbers: 1.3.1.102 (2-alkenal reductase (NADP(+))); 1.3.1.74 (2-alkenal reductase [NAD(P)(+)])

The same reaction in each source database:
- Rhea 13737: an n-alkanal + NADP(+) = an alk-2-enal + NADPH + H(+)
